Organism: Saccharomyces cerevisiae S288C

Components:
- IST3 (U2 snRNP component IST3, UniProt P40565)
- BUD13 (Pre-mRNA-splicing factor CWC26, UniProt P46947)
- PML1 (Pre-mRNA leakage protein 1, UniProt Q07930)

PDB structures: 2mkc
Evidence: physical interaction evidence used in manual assertion (ECO:0000353); intact:EBI-464870
References: PMID 15565172, PMID 25218446, PMID 29330354

Complex: RES complex
Complex Portal accession: CPX-1649
Also called: pre mRNA retention and splicing RES complex; pre mRNA retention and splicing complex

Required for efficient splicing as well as nuclear retention of pre-mRNA.Promotes the efficient formation of the activated Bact spliceosomal complex from the U4/U6.U5 tri-snRNP (CPX-25).

Gene Ontology: RES complex (GO:0070274); pre-mRNA binding (GO:0036002); maintenance of RNA location (GO:0051237)